Organism: Homo sapiens
Source: HumanCyc 17.1

Reaction steps:
1. (S)-reticuline => 1,2-dehydroreticulinium + 2 H+ (EC 1.14.19.54)
   no enzyme is linked to this step in the database
2. 1,2-dehydroreticulinium + H+ + NADPH <=> NADP+ + (R)-reticuline (EC 1.5.1.27)
   no enzyme is linked to this step in the database
3. H+ + NADPH + (R)-reticuline + oxygen => 2 H2O + salutaridine + NADP+ (EC 1.14.21.4)
   enzyme: salutaridine synthase, encoded by CYP3A4; located in endoplasmic reticulum membrane, cytoplasm, endoplasmic reticulum
4. H+ + salutaridine + NADPH => salutaridinol + NADP+ (EC 1.1.1.248)
   no enzyme is linked to this step in the database
5. salutaridinol + acetyl-CoA => coenzyme A + 7-O-acetylsalutaridinol (EC 2.3.1.150)
   no enzyme is linked to this step in the database
6. 7-O-acetylsalutaridinol => acetate + H+ + thebaine (EC 4.2.99.24)
   no enzyme is linked to this step in the database
7. 2-oxoglutarate + oxygen + thebaine => formaldehyde + succinate + neopinone + CO2 (EC 1.14.11.31)
   no enzyme is linked to this step in the database
8. neopinone => codeinone
   no enzyme is linked to this step in the database
9. codeinone + H+ + NADPH <=> codeine + NADP+ (EC 1.1.1.247)
   no enzyme is linked to this step in the database
10. 2-oxoglutarate + codeine + oxygen => formaldehyde + morphine + succinate + CO2 (EC 1.14.11.32)
   no enzyme is linked to this step in the database
11. 2-oxoglutarate + oxygen + thebaine => formaldehyde + succinate + oripavine + CO2 (EC 1.14.11.32)
   no enzyme is linked to this step in the database
   follows step 6
12. 2-oxoglutarate + oxygen + oripavine => formaldehyde + succinate + CO2 + morphinone (EC 1.14.11.31)
   no enzyme is linked to this step in the database
13. NAD(P)H + H+ + morphinone <=> NAD(P)+ + morphine (EC 1.1.1.218)
   no enzyme is linked to this step in the database

Genes (1): CYP3A4

Pathway name: morphine biosynthesis

Identifier: PWY-5270
Pathway class: Isoquinoline and Benzylisoquinoline Alkaloid Biosynthesis
Evidence: computational, experimental
References: PMID 15937106
